Intersection of BC modules 143, 79 and 82
Using random walks to identify cancer-associated modules in expression data. Deanna Petrochilos, et al. BioData Min. 2013;6:17-17. PMC4015830, F2

Intersection of BC modules 143, 79 and 82. Module 143, designated by square nodes, shows interactions among cyclins, SKP2 and BRCA2. Module 79, designated by rectangular nodes shows interactions among cytokines, SOCS genes and genes in the JAK-STAT pathway. The JAK-STAT pathway is associated with B-cell growth and proliferation and a number of genes in this pathway are related to cancer. Module 82, designated by circular nodes, shows interactions among the MET oncogene and critical cancer-associated growth factors including IGF1R, PDGFRA, VEGFA, and ERBB4. Among genes in this module, IRS2 and FGF7 are differentially regulated and may be interesting targets for further research. Red nodes designate cancer-associated genes based on descriptions in OMIM. Node sizes correspond to the absolute values of the fold change of differentially regulated genes (up- or down-regulated). Blue edges are derived from HPRD, green from KEGG, and orange from both databases.

Automatic matches of the figure's words to Homo sapiens gene names (unchecked): GLMN, EEA1, DAPK3, SKP2, KRT27, CDKN1A, CCNA2, UBTF, INSRR, IRS2, ERBB3, CBLC, RBL2, ERBB4, CDK3, IL20RA, IL2RB
